MNXR114066: reaction in the MetaNetX namespace

Reaction: OA-6129 B1 = OA-6129 B2
Mass and charge balanced.
Compounds:
- OA-6129 B1 (MNXM65219; chebi:81040), C20H31N3O8S, charge 0, SMILES C[C@H](O)[C@@H]1C(=O)N2C(C(=O)O)=C(SCCNC(=O)CCNC(=O)[C@H](O)C(C)(C)CO)C[C@H]12
- OA-6129 B2 (MNXM65220; chebi:81041), C20H31N3O8S, charge 0, SMILES C[C@H](O)[C@H]1C(=O)N2C(C(=O)O)=C(SCCNC(=O)CCNC(=O)[C@H](O)C(C)(C)CO)C[C@H]12

The same reaction in each source database:
- KEGG R10750: OA-6129 B2 <=> OA-6129 B1
- ModelSEED rxn40480: OA-6129 B2 = OA-6129 B1
